Caption: Summary of the Ca2+signaling alterations in APOE4 astrocytes. a) Ca2+signaling pathway of APOE3 (a) and APOE4 (b) astrocytes in the presence (left) or absence (right) of extracellular lipids. The name of channels and receptors that increase cytosolic Ca2+ are in blue rectangles, whereas pathways decreasing cytosolic Ca2+ are in green rectangles. The size of the arrows indicates if the process is increased with respect to APOE3 astrocytes in the presence of extracellular lipids. Plasma-membrane lipids and lipoproteins are shown in different colors in APOE3 and APOE4 astrocytes to reflect their different lipid composition. Organelle and plasmatic membrane graphs were obtained from Smart Servier Medical Art (https://smart.servier.com/)
Paper: Sex-dependent calcium hyperactivity due to lysosomal-related dysfunction in astrocytes from APOE4 versus APOE3 gene targeted replacement mice. Raquel Larramona-Arcas, et al. Mol Neurodegener. 2020;15:35. PMC7285605, F9
Pathway figure: Summary of the Ca2+signaling alterations in APOE4 astrocytes
